Transferred to 2.7.11.17
EC 2.7.1.120
Class: Transferases > Transferring phosphorus-containing groups > Phosphotransferases with an alcohol group as acceptor

## Comment
Transferred entry: caldesmon kinase. Now EC 2.7.11.17, Ca2+/calmodulin-dependent protein kinase

## History
EC 2.7.1.120 created 1989, modified 1990, deleted 2005
